MIR93 (microRNA 93)
Signalling relations curated in SPIKE. Organism: Homo sapiens.

- Member of: mir-17 (family)
- Downstream: MIR93 inhibits (-) CDKN1A. quantitative RT-PCR [Kan 2009, PMID 19422085] [Braun 2008, PMID 19074875] [Wan 2011, PMID 21741842]
- Downstream: MIR93 inhibits (-) E2F1. Luciferase activity assay [Li 2009, PMID 19486339]
- Downstream: MIR93 inhibits (-) TUSC2 by mrna stability [Du 2009, PMID 19671678]